# GABA-A receptor, alpha1-beta2-gamma2
Organism: Rattus norvegicus
Complex Portal accession: CPX-250
Also called: GABA-A receptor alpha1-beta2-gamma2; GABA-A (a1-b2-g2) receptor; GABRA1-GABRB2-GABRG2 receptor; Gamma-aminobutyric acid (GABA-A) receptor
Assembly: Heteropentamer

Ligand-gated chloride channel which acts as the main driver of fast inhibitory neurotransmission in the nervous system. GABA (CHEBI:16865), the major inhibitory neurotransmitter in the vertebrate brain, mediates neuronal inhibition by binding to the GABA/benzodiazepine receptor and opening a chloride ion-selective pore. GABA-A receptors assemble in specific combinations of receptor subunits from a pool of nineteen in a cell-type specific manner, giving rise to receptors with distinct distributions and functions in both physiological and disease states. Their many allosteric sites, which bind compounds with anticonvulsant, anti-anxiety, analgesic, sedative and anaesthetic properties make GABA-A receptors attractive drug targets. The alpha1-beta2-gamma2 conformation is thought to be the most common GABA-A receptor found in the brain. Also found in liver, smooth airways muscle and immune cells. Mediates the sedative, anterograde amnestic and in part anticonvulsant actions of diazepam. Isoform 1 and isoform 2 of GABRB2 show reduced expression in schizophrenic brain. Isoform 3 shows increased expression in schizophrenic and bipolar disorder brains while isoform 4 shows reduced expression.

Properties: Receptor components comprise an extracellular domain (ECD) rich in beta-sheets, a transmembrane domain (TMD) consisting of four alpha helices, and two intracellular, unstructured loops; a short M1-2 and a longer M3-4 loop, connecting the alpha-helices. The ECDs harbor the sites for the natural agonist GABA and drugs, such as benzodiazepines, while the TMD hosts the binding site for allosteric modulators such as endogenous neurosteroids. The gamma2 subunit carries the benzodiazepine binding site.

Gene Ontology: gamma-aminobutyric acid signaling pathway (GO:0007214); GABA-A receptor complex (GO:1902711); GABA-A receptor activity (GO:0004890); chloride channel activity (GO:0005254); benzodiazepine receptor activity (GO:0008503)

Components:
- Gabrg2 (Gamma-aminobutyric acid receptor subunit gamma-2, UniProt P18508), 1 copy
- Gabra1 (Gamma-aminobutyric acid receptor subunit alpha-1, UniProt P62813), 2 copies
- Gabrb2 (Gamma-aminobutyric acid receptor subunit beta-2, UniProt P63138), 2 copies

Ligands: Gamma-aminobutyric acid (CHEBI:16865); Benzodiazepines (CHEBI:22720); Ethanol (CHEBI:16236)
Disease: Juvenile myoclonic epilepsy 5 (EJM5) [MIM:611136]: A subtype of idiopathic generalized epilepsy. Patients have afebrile seizures only, with onset in adolescence (rather than in childhood) and myoclonic jerks which usually occur after awakening and are triggered by sleep deprivation and fatigue.
Rhea reactions: RHEA:29823
ChEMBL targets: CHEMBL2095167
Evidence: biological system reconstruction evidence based on orthology evidence used in manual assertion (ECO:0005544)
References: PMID 34417930, PMID 18790874